Organism: Oceanobacillus iheyensis HTE831
Source: RegPrecise 3
Regulator type: Transcription factor
Regulation mode: activator
Size: 3 genes in 2 operons
Method: comparative genomics reconstruction; positions are relative to the first gene's start codon

Regulated operons:
Operon OB0355-OB0356
  Site: TAGTATCTTTAAGGAAACTA at -123 (score 5.6)
  OB0355: Putative oxidoreductase
  OB0356: FMN reductase (EC 1.5.1.29)
Operon yybR
  Site: TAGTTTCCTTAAAGATACTA at -45 (score 5.6)
  yybR (OB0354): Transcriptional regulator, HxlR family

Regulon: YybR/YdeP regulon
Biological process: Multidrug resistance
Regulator family: HxlR
Regulator locus tag: OB0354
Regulog: YybR/YdeP - Bacillales
